# Arformoterol tartrate (USAN)
KEGG drug D02981
Also called: Brovana (TN)

Properties:
  Formula: C19H24N2O4. C4H6O6
  Exact mass: 494.1900
  Mol weight: 494.49

Efficacy:
  Antiasthmatic, Bronchodilator, beta2-Adrenergic receptor agonist

Diseases:
  Chronic obstructive pulmonary disease

Targets:
  ADRB2

Pathways of the targets:
  Calcium signaling pathway (hsa04020)
  cAMP signaling pathway (hsa04024)
  Neuroactive ligand-receptor interaction (hsa04080)

Class:
  Cardiovascular agent
  DG01456  Adrenergic receptor agonist
  DG01455  beta-Adrenergic receptor agonist
  DG01452  beta2-Adrenergic receptor agonist

Products:
  ARFORMOTEROL TARTRATE (Alembic Pharmaceuticals), ARFORMOTEROL TARTRATE (American Health Packaging), ARFORMOTEROL TARTRATE (Cipla USA), ARFORMOTEROL TARTRATE (Dr. Reddy's Laboratories), ARFORMOTEROL TARTRATE (Fosun Pharma USA), ARFORMOTEROL TARTRATE (Ingenus Pharmaceuticals), ARFORMOTEROL TARTRATE (Lifestar Pharma LLC), ARFORMOTEROL TARTRATE (Lupin Pharmaceuticals), ARFORMOTEROL TARTRATE (Micro Labs Limited), ARFORMOTEROL TARTRATE (NorthStar RxLLC), ARFORMOTEROL TARTRATE (Sun Pharmaceutical Industries), ARFORMOTEROL TARTRATE (Teva Pharmaceuticals USA), ARFORMOTEROL TARTRATE INHALATION (Devatis), ARFORMOTEROL TARTRATE INHALATION (Slate Run Pharmaceuticals), ARFORMOTEROL TARTRATE INHALATION SOLUTION (Aucta Pharmaceuticals), ARFORMOTEROL TARTRATE INHALATION SOLUTION (Ritedose Pharmaceuticals)

Classification:
  USP drug classification > Respiratory Tract/Pulmonary Agents > Bronchodilators, Sympathomimetic > Arformoterol
  Drug groups > Cardiovascular agent > DG01456  Adrenergic receptor agonist > DG01455  beta-Adrenergic receptor agonist > DG01452  beta2-Adrenergic receptor agonist > DG01233  Arformoterol
  Target-based classification of drugs > G Protein-coupled receptors > Rhodopsin family > Adrenaline > ADRB2
  Pharmacogenomic biomarkers [br08341.html] > Polymorphisms and mutations affecting drug response

Comment:
  Phenethylamine derivative
  Long-acting beta-adrenoceptor agonist (LABA)
  Chemical structure group: DG01233
  Product (DG01233): D02981<US>

Cross-references:
  CAS: 200815-49-2
  PubChem: 17397137
  LigandBox: D02981
  NIKKAJI: J2.571.966B
